Curated chemical-gene interactions, Comparative Toxicogenomics Database
Organism: Homo sapiens

The compound results in increased expression of protein:
- NOX4, PMAIP1, SP1 (PMID 35561756)

The compound results in decreased expression of protein:
- MCL1 (PMID 35561756)

The compound results in increased expression of mRNA:
- NOX4 (PMID 35561756)

Interactions in context:
- 4-(4-fluorophenyl)-2-(4-hydroxyphenyl)-5-(4-pyridyl)imidazole inhibits the reaction [[the compound co-treated with venetoclax co-treated with hydroquinone] results in decreased expression of BTRC protein] (PMID 35561756)
- 4-(4-fluorophenyl)-2-(4-hydroxyphenyl)-5-(4-pyridyl)imidazole inhibits the reaction [[the compound co-treated with venetoclax] results in decreased expression of BTRC protein] (PMID 35561756)
- BTRC protein affects the reaction [[the compound co-treated with venetoclax co-treated with hydroquinone] results in increased expression of PMAIP1 protein] (PMID 35561756)
- BTRC protein affects the reaction [[the compound co-treated with venetoclax co-treated with hydroquinone] results in increased expression of SP1 protein] (PMID 35561756)
- BTRC protein affects the reaction [[the compound co-treated with venetoclax] results in increased expression of PMAIP1 protein] (PMID 35561756)
- BTRC protein affects the reaction [[the compound co-treated with venetoclax] results in increased expression of SP1 protein] (PMID 35561756)
- Chloroquine inhibits the reaction [[the compound co-treated with venetoclax co-treated with hydroquinone] results in decreased expression of BTRC mRNA] (PMID 35561756)
- Chloroquine inhibits the reaction [[the compound co-treated with venetoclax] results in decreased expression of BTRC mRNA] (PMID 35561756)
- Chloroquine inhibits the reaction [[the compound co-treated with venetoclax] results in decreased expression of BTRC protein] (PMID 35561756)
- Dactinomycin promotes the reaction [[the compound co-treated with venetoclax co-treated with hydroquinone] results in decreased expression of BTRC mRNA] (PMID 35561756)
- Dactinomycin promotes the reaction [[the compound co-treated with venetoclax] results in decreased expression of BTRC mRNA] (PMID 35561756)
- [the compound co-treated with venetoclax co-treated with hydroquinone] results in decreased expression of BTRC mRNA (PMID 35561756)
- [the compound co-treated with venetoclax co-treated with hydroquinone] results in decreased expression of BTRC protein (PMID 35561756)
- [the compound co-treated with venetoclax] results in decreased expression of BTRC mRNA (PMID 35561756)
- [the compound co-treated with venetoclax] results in decreased expression of BTRC protein (PMID 35561756)
- [venetoclax co-treated with the compound co-treated with hydroquinone] results in decreased phosphorylation of MAPK1 protein (PMID 35561756)
- [venetoclax co-treated with the compound] results in decreased phosphorylation of MAPK1 protein (PMID 35561756)
- [venetoclax co-treated with the compound co-treated with hydroquinone] results in decreased phosphorylation of MAPK3 protein (PMID 35561756)
- [venetoclax co-treated with the compound] results in decreased phosphorylation of MAPK3 protein (PMID 35561756)
- 4-(4-fluorophenyl)-2-(4-hydroxyphenyl)-5-(4-pyridyl)imidazole inhibits the reaction [[the compound co-treated with venetoclax co-treated with hydroquinone] results in decreased expression of MCL1 protein] (PMID 35561756)
- benzyloxycarbonylleucyl-leucyl-leucine aldehyde inhibits the reaction [[the compound co-treated with venetoclax] results in decreased expression of MCL1 protein] (PMID 35561756)
- Cycloheximide promotes the reaction [[the compound co-treated with venetoclax] results in decreased expression of MCL1 protein] (PMID 35561756)
- [hydroquinone co-treated with the compound] results in decreased expression of MCL1 protein (PMID 35561756)
- PMAIP1 protein affects the reaction [[the compound co-treated with venetoclax co-treated with hydroquinone] results in decreased expression of MCL1 protein] (PMID 35561756)
- PMAIP1 protein affects the reaction [[the compound co-treated with venetoclax] results in decreased expression of MCL1 protein] (PMID 35561756)
- SP1 protein affects the reaction [[the compound co-treated with venetoclax co-treated with hydroquinone] results in decreased expression of MCL1 protein] (PMID 35561756)
- SP1 protein affects the reaction [[the compound co-treated with venetoclax] results in decreased expression of MCL1 protein] (PMID 35561756)
- [the compound co-treated with venetoclax co-treated with hydroquinone] results in decreased expression of MCL1 protein (PMID 35561756)
- [the compound co-treated with venetoclax] results in decreased expression of MCL1 protein (PMID 35561756)
- Chloroquine inhibits the reaction [[the compound co-treated with venetoclax] results in decreased expression of MCP1 protein] (PMID 35561756)
- [hydroquinone co-treated with the compound] results in increased expression of NOX4 protein (PMID 35561756)
- [venetoclax co-treated with the compound co-treated with hydroquinone] results in increased expression of NOX4 mRNA (PMID 35561756)
- [venetoclax co-treated with the compound co-treated with hydroquinone] results in increased expression of NOX4 protein (PMID 35561756)
- [venetoclax co-treated with the compound] results in increased expression of NOX4 mRNA (PMID 35561756)
- [venetoclax co-treated with the compound] results in increased expression of NOX4 protein (PMID 35561756)
- [the compound co-treated with hydroquinone] results in increased expression of NOX4 mRNA (PMID 35561756)
- 4-(4-fluorophenyl)-2-(4-hydroxyphenyl)-5-(4-pyridyl)imidazole inhibits the reaction [[the compound co-treated with venetoclax co-treated with hydroquinone] results in increased expression of PMAIP1 protein] (PMID 35561756)
- 4-(4-fluorophenyl)-2-(4-hydroxyphenyl)-5-(4-pyridyl)imidazole inhibits the reaction [[the compound co-treated with venetoclax] results in increased expression of PMAIP1 protein] (PMID 35561756)
- Chloroquine inhibits the reaction [[the compound co-treated with venetoclax] results in increased expression of PMAIP1 protein] (PMID 35561756)
- [hydroquinone co-treated with the compound] results in increased expression of PMAIP1 protein (PMID 35561756)
- mithramycin A inhibits the reaction [[the compound co-treated with venetoclax co-treated with hydroquinone] results in increased expression of PMAIP1 mRNA] (PMID 35561756)
- mithramycin A inhibits the reaction [[the compound co-treated with venetoclax co-treated with hydroquinone] results in increased expression of PMAIP1 protein] (PMID 35561756)
- mithramycin A inhibits the reaction [[the compound co-treated with venetoclax] results in increased expression of PMAIP1 mRNA] (PMID 35561756)
- mithramycin A inhibits the reaction [[the compound co-treated with venetoclax] results in increased expression of PMAIP1 protein] (PMID 35561756)
- SP1 protein affects the reaction [[the compound co-treated with venetoclax co-treated with hydroquinone] results in increased expression of PMAIP1 protein] (PMID 35561756)
- SP1 protein affects the reaction [[the compound co-treated with venetoclax] results in increased expression of PMAIP1 protein] (PMID 35561756)
- [the compound co-treated with venetoclax co-treated with hydroquinone] results in increased expression of PMAIP1 mRNA (PMID 35561756)
- [the compound co-treated with venetoclax co-treated with hydroquinone] results in increased expression of PMAIP1 protein (PMID 35561756)
- [the compound co-treated with venetoclax] results in increased expression of PMAIP1 mRNA (PMID 35561756)
- [the compound co-treated with venetoclax] results in increased expression of PMAIP1 protein (PMID 35561756)
- 4-(4-fluorophenyl)-2-(4-hydroxyphenyl)-5-(4-pyridyl)imidazole inhibits the reaction [[the compound co-treated with venetoclax co-treated with hydroquinone] results in increased expression of SP1 protein] (PMID 35561756)
- 4-(4-fluorophenyl)-2-(4-hydroxyphenyl)-5-(4-pyridyl)imidazole inhibits the reaction [[the compound co-treated with venetoclax] results in decreased expression of SP1 protein] (PMID 35561756)
- 4-(4-fluorophenyl)-2-(4-hydroxyphenyl)-5-(4-pyridyl)imidazole inhibits the reaction [[the compound co-treated with venetoclax] results in increased expression of SP1 protein] (PMID 35561756)
- Chloroquine inhibits the reaction [[the compound co-treated with venetoclax] results in increased expression of SP1 protein] (PMID 35561756)
- [hydroquinone co-treated with the compound] results in increased expression of SP1 protein (PMID 35561756)
- [the compound co-treated with venetoclax co-treated with hydroquinone] results in increased expression of SP1 protein (PMID 35561756)
- [the compound co-treated with venetoclax] results in increased expression of and results in increased stability of SP1 protein (PMID 35561756)
- 4-(4-fluorophenyl)-2-(4-hydroxyphenyl)-5-(4-pyridyl)imidazole inhibits the reaction [[venetoclax co-treated with the compound co-treated with hydroquinone] results in decreased expression of SQSTM1 protein] (PMID 35561756)
- 4-(4-fluorophenyl)-2-(4-hydroxyphenyl)-5-(4-pyridyl)imidazole inhibits the reaction [[venetoclax co-treated with the compound] results in decreased expression of SQSTM1 protein] (PMID 35561756)
- Chloroquine inhibits the reaction [[venetoclax co-treated with the compound] results in decreased expression of SQSTM1 protein] (PMID 35561756)
- [venetoclax co-treated with the compound co-treated with hydroquinone] results in decreased expression of SQSTM1 protein (PMID 35561756)
- [venetoclax co-treated with the compound] results in decreased expression of SQSTM1 protein (PMID 35561756)

Effects on cell and tissue processes:
- [the compound co-treated with venetoclax co-treated with hydroquinone] results in increased apoptotic process, in U937 Cells (PMID 35561756)
- [the compound co-treated with venetoclax] results in increased apoptotic process, in U937 Cells (PMID 35561756)
- Chloroquine promotes the reaction [[[venetoclax co-treated with the compound] results in increased autophagy] which results in increased autophagosome], in U937 Cells (PMID 35561756)
- [[venetoclax co-treated with the compound] results in increased autophagy] which results in increased autophagosome, in U937 Cells (PMID 35561756)
- [venetoclax co-treated with the compound] results in increased autophagy, in U937 Cells (PMID 35561756)
- 4-(4-fluorophenyl)-2-(4-hydroxyphenyl)-5-(4-pyridyl)imidazole inhibits the reaction [the compound inhibits the reaction [hydroquinone inhibits the reaction [venetoclax results in decreased cellular metabolic process]]], in U937 Cells (PMID 35561756)
- 4-(4-fluorophenyl)-2-(4-hydroxyphenyl)-5-(4-pyridyl)imidazole inhibits the reaction [the compound promotes the reaction [venetoclax results in decreased cellular metabolic process]], in U937 Cells (PMID 35561756)
- A-1210477 promotes the reaction [hydroquinone promotes the reaction [the compound results in decreased cellular metabolic process]], in U937 Cells (PMID 35561756)
- A-1210477 promotes the reaction [the compound results in decreased cellular metabolic process], in U937 Cells (PMID 35561756)
- Chloroquine inhibits the reaction [the compound inhibits the reaction [hydroquinone inhibits the reaction [venetoclax results in decreased cellular metabolic process]]], in U937 Cells (PMID 35561756)
- Chloroquine inhibits the reaction [the compound promotes the reaction [venetoclax results in decreased cellular metabolic process]], in U937 Cells (PMID 35561756)
- hydroquinone promotes the reaction [the compound results in decreased cellular metabolic process], in U937 Cells (PMID 35561756)
- PMAIP1 protein affects the reaction [the compound inhibits the reaction [hydroquinone inhibits the reaction [venetoclax results in decreased cellular metabolic process]]], in U937 Cells (PMID 35561756)
- PMAIP1 protein affects the reaction [the compound promotes the reaction [venetoclax results in decreased cellular metabolic process]], in U937 Cells (PMID 35561756)
- the compound inhibits the reaction [hydroquinone inhibits the reaction [navitoclax results in decreased cellular metabolic process]], in U937 Cells (PMID 35561756)
- the compound inhibits the reaction [hydroquinone inhibits the reaction [venetoclax results in decreased cellular metabolic process]], in U937 Cells (PMID 35561756)
- the compound promotes the reaction [A-1210477 results in decreased cellular metabolic process], in U937 Cells (PMID 35561756)
- the compound promotes the reaction [navitoclax results in decreased cellular metabolic process], in U937 Cells (PMID 35561756)
- the compound promotes the reaction [venetoclax results in decreased cellular metabolic process], in U937 Cells (PMID 35561756)
- the compound results in decreased cellular metabolic process, in U937 Cells (PMID 35561756)
- 4-(4-fluorophenyl)-2-(4-hydroxyphenyl)-5-(4-pyridyl)imidazole inhibits the reaction [[venetoclax co-treated with the compound co-treated with hydroquinone] results in increased protein lipidation], in U937 Cells (PMID 35561756)
- 4-(4-fluorophenyl)-2-(4-hydroxyphenyl)-5-(4-pyridyl)imidazole inhibits the reaction [[venetoclax co-treated with the compound] results in increased protein lipidation], in U937 Cells (PMID 35561756)
- Chloroquine inhibits the reaction [[venetoclax co-treated with the compound co-treated with hydroquinone] results in increased protein lipidation], in U937 Cells (PMID 35561756)
- [venetoclax co-treated with the compound co-treated with hydroquinone] results in increased protein lipidation, in U937 Cells (PMID 35561756)
- [venetoclax co-treated with the compound] results in increased protein lipidation, in U937 Cells (PMID 35561756)
- Acetylcysteine inhibits the reaction [[[hydroquinone co-treated with the compound] affects reactive oxygen species metabolic process] which results in increased abundance of Reactive Oxygen Species], in U937 Cells (PMID 35561756)
- Acetylcysteine inhibits the reaction [[the compound affects reactive oxygen species metabolic process] which results in increased abundance of Reactive Oxygen Species], in U937 Cells (PMID 35561756)
- [hydroquinone co-treated with the compound] affects reactive oxygen species metabolic process, in U937 Cells (PMID 35561756)
- [hydroquinone co-treated with the compound] affects reactive oxygen species metabolic process, in U937 Cells, Mitochondria (PMID 35561756)
- [[hydroquinone co-treated with the compound] affects reactive oxygen species metabolic process] which results in increased abundance of Reactive Oxygen Species, in U937 Cells (PMID 35561756)
- [[hydroquinone co-treated with the compound] affects reactive oxygen species metabolic process] which results in increased abundance of Reactive Oxygen Species, in U937 Cells, Mitochondria (PMID 35561756)
- MitoTEMPO inhibits the reaction [[[hydroquinone co-treated with the compound] affects reactive oxygen species metabolic process] which results in increased abundance of Reactive Oxygen Species], in U937 Cells, Mitochondria (PMID 35561756)
- [venetoclax co-treated with the compound] affects reactive oxygen species metabolic process, in U937 Cells (PMID 35561756)
- [[venetoclax co-treated with the compound] affects reactive oxygen species metabolic process] which results in increased abundance of Reactive Oxygen Species, in U937 Cells (PMID 35561756)
- [venetoclax co-treated with the compound co-treated with hydroquinone] affects reactive oxygen species metabolic process, in U937 Cells (PMID 35561756)
- [[venetoclax co-treated with the compound co-treated with hydroquinone] affects reactive oxygen species metabolic process] which results in increased abundance of Reactive Oxygen Species, in U937 Cells (PMID 35561756)
- the compound affects reactive oxygen species metabolic process, in U937 Cells (PMID 35561756)
- the compound affects reactive oxygen species metabolic process, in U937 Cells, Mitochondria (PMID 35561756)
- [the compound affects reactive oxygen species metabolic process] which results in increased abundance of Reactive Oxygen Species, in U937 Cells (PMID 35561756)
- [the compound affects reactive oxygen species metabolic process] which results in increased abundance of Reactive Oxygen Species, in U937 Cells, Mitochondria (PMID 35561756)
- [the compound co-treated with venetoclax] affects regulation of mitochondrial membrane potential, in U937 Cells, Mitochondria (PMID 35561756)
- [the compound co-treated with venetoclax co-treated with hydroquinone] affects regulation of mitochondrial membrane potential, in U937 Cells, Mitochondria (PMID 35561756)

Compound: WEHI-539 (MeSH C000723870)
